Pathway figure: Metabolic Map of Phenolic Metabolism in the Inflorescence Stem of Arabidopsis.The main pathways involved in lignin biosynthesis are framed with a bold black border
Paper: A Systems Biology View of Responses to Lignin Biosynthesis Perturbations in Arabidopsis. Ruben Vanholme, et al. Plant Cell. 2012 Sep;24(9):3506-3529. PMC3480285, F1
Possible Homo sapiens genes, matched automatically to the figure's text: CS, SST, COMT

Caption: Metabolic Map of Phenolic Metabolism in the Inflorescence Stem of Arabidopsis.The main pathways involved in lignin biosynthesis are framed with a bold black border. For enzymes with a red asterisk, mutants were analyzed in this study. For simplicity, proteins corresponding to individual gene family members are given only for the general phenylpropanoid pathway and monolignol-specific pathway. Family members in black were predicted to be involved in developmental lignification (; ; ). Dashed arrows represent suggested pathways. The metabolites that were detectable in wild-type stems are shown in black, whereas those that were detectable only in certain mutants are shown in gray. Expression of all genes was determined via microarrays. The relative abundance of the metabolites was determined via and/or . Metabolites indicated with a cross were not detected or not identified via the used and techniques. This pathway representation was used to map expression and metabolite data of all studied mutant lines and wild-type developmental samples (; see Supplemental Figure 5 online). AD, arogenate dehydrogenase; ADT, arogenate dehydratase; AS, anthranilate synthase; AS, anthocyanidin synthase; AT, amino transferase; ATs, acyltransferases; CHI, chalcone isomerase; CHS, chalcone synthase; CM, chorismate mutase; CS, chorismate synthase; DFR, dihydroflavonol 4-reductase; DHS, 3-deoxy-d-arabino-heptulosonate 7-phosphate synthase; DHQD/SD, 3-dehydroquinate dehydratase/shikimate dehydrogenase; DQS, 3-dehydroquinate synthase; EPSPS, 5-enolpyruvylshikimate-3-phosphate synthase; F3H, naringenin 3-dioxygenase; F3′H, flavonoid 3-hydroxylase; F6′H, feruloyl-CoA 6-hydroxylase; FLS, flavonol synthase; HCALDH, hydroxycinnamaldehyde dehydrogenase; ICS, isochorismate synthase; IGPS, indole-3-glycerol phosphate synthase; PAI, phosphoribosylanthranilate isomerase; PAT, phosphoribosylanthranilate transferase; PD, prephenate dehydrogenase; SGT, sinapate 1-glucosyltransferase; SK, shikimate kinase; SMT, sinapoylglucose:malate sinapoyltransferase; SST, sinapoylglucose:sinapoylglucose sinapoylglucosetransferase; TSA, Trp synthase α-subunit; TSB, Trp synthase β-subunit; UGT, UDP-glucosyltransferase. For nomenclature of aromatic molecules, see Supplemental Figure 4 online and , ).
